Caption: Up- and downregulated proteins indicated in glycolysis, TCA cycle, and the pentose phosphate pathway. Broken arrows indicate enzymes that are downregulated in BG711, and thick solid arrows indicate enzymes upregulated in BG711.
Paper: Rapid Functional Screening of Streptomyces coelicolor Regulators by Use of a pH Indicator and Application to the MarR-Like Regulator AbsC . Yung-Hun Yang, et al. Appl Environ Microbiol. 2010 Jun;76(11):3645-3656. PMC2876474, F8
Pathway figure: Up- and downregulated proteins indicated in glycolysis, TCA cycle, and the pentose phosphate pathway
